# (S)-ureidoglycine---glyoxylate transaminase
EC 2.6.1.112
Class: Transferases > Transferring nitrogenous groups > Transaminases
Systematic name: (S)-ureidoglycine:glyoxylate aminotransferase
Also called: (S)-ureidoglycine---glyoxylate aminotransferase; UGXT; PucG

[Reaction]
(S)-ureidoglycine + glyoxylate = N-carbamoyl-2-oxoglycine + glycine

[Reactions in KEGG]
(S)-Ureidoglycine + Glyoxylate <=> Glycine + Oxalureate (R10908)

[Substrates]
(S)-ureidoglycine; glyoxylate

[Products]
N-carbamoyl-2-oxoglycine; glycine

[Pathways]
Purine metabolism (map00230)
Metabolic pathways (map01100)

[Comment]
A pyridoxal 5'-phosphate protein. The protein, found in bacteria, can use other amino-group acceptors, but is specific for (S)-ureidoglycine.

[Orthologs]
(S)-ureidoglycine---glyoxylate transaminase (pucG, K00839)

[History]
EC 2.6.1.112 created 2017

[References]
Ramazzina I et al. An aminotransferase branch point connects purine catabolism to amino acid recycling. Nat Chem Biol 6:801-6 (2010) PMID:20852637
